A lipid-related gene of Arabidopsis thaliana (LIPID MAPS Proteome Database).

GO component: GPI-anchor transamidase complex (IEA)
Domains: Gaa1-like, GPI transamidase component; Glycosylphosphatidylinositol:protein transamidase complex, GAA1 component

Together, these records describe AT5G19130, GPI transamidase component family protein / Gaa1-like family protein (Arabidopsis thaliana).